EC 2.7.1.67: 1-phosphatidylinositol 4-kinase (BRENDA) (part 3 of 7)
Reaction: ATP + 1-phosphatidyl-1D-myo-inositol = ADP + 1-phosphatidyl-1D-myo-inositol 4-phosphate
Function in Homo sapiens: physiological function (PI4KIIIalpha is responsible for the phosphatidylinositol-4 phosphate pool present in the plasma membrane. Antiviral effect of 4-anilino quinazoline compounds is mediated by the inhibition of PI4KIIIalpha and the consequent depletion of 1-phosphatidyl-1D-myo-inositol 4-phosphate required for the HCV membranous web) [Bianco 2012]; physiological function (PI4KIIalpha recruits clathrin adaptors AP1, AP3 and GGAs to the trans-Golgi network, and controls fate of endocytic vesicles, PI4KIIalpha promotes EGF receptor degradation, and supports Wnt signaling. PI4KIIIbeta regulates exit of certain cargos from the Golgi, and supports CERT-mediated ceramide transport to the trans-Golgi. PI4KIIIalpha supplies PtdIns(4,5)P2 for the plasma membrane and regulates the endoplasmic reticulum exit. Phosphatidylinositide 4-phosphate lipids are involved in viral replications. They can be used as replication platforms in the host membranes that are hijacked by RNA viruses including the endoplasmic reticulum, Golgi apparatus, trans-Golgi network, endosomes, plasma membrane and mitochondrial outer membrane. Viral replication machinery is assembled on these platforms as a supramolecular complex and PtdIns4P lipids regulate viral RNA synthesis, detailed overview. Throughout infection, the viral replication membrane platforms contain high levels of the host enzyme phosphatidylinositol 4-kinase IIIbeta, PI4KIIIbeta, that generates PtdIns4P at these membranes. PI4KIIIbeta or PI4KIIIalpha, independently from making PtdIns4P lipids, can also serve as scaffolds to recruit other host proteins to the replication platform) [Altan-Bonnet 2012]; metabolism (regulation of the Golgi system and 1-phosphatidyl-1D-myo-inositol 4-phosphate levels involving the enzyme, overview) [Graham 2011]; physiological function (phosphatidylinositol 4-kinases regulate vesicle mediate export from the Golgi apparatus via phosphatidylinositol 4-phosphate binding effector proteins that control vesicle budding reactions and regulate membrane dynamics. Function of phosphatidylinositol 4-phosphate at the Golgi Membrane biogenesis and lipid homeostasis) [Graham 2011]; physiological function (the enzyme is associated with actin cytoskeleton and cell adhesion, required for CD3 receptor induced calcium release, and a key component in early T cell activation signaling cascades) [Sinha 2013]; metabolism (the enzyme interacts with hepatitis C virus nonstructural protein 5A) [Harak 2014]
Function in Homo sapiens: metabolism (the enzyme interacts with peroxiredoxin-1, Nedd4-1, and vesicle-mediated transport proteins such as clathrin heavy chain and the pallidin subunit of BLOC-1) [Ryder 2013]; malfunction (loss of the PI4K2B allele and underexpression of isoform PI4KIIbeta mRNA are associated with human cancers. Depletion of isoform PI4KIIbeta is sufficient to confer an aggressive invasive phenotype on minimally invasive HeLa and MCF-7 cell lines. Loss of isoform PI4KIIbeta induces the formation of invadopodia and leads to increased exocytic trafficking of membrane type I matrix metalloproteinase) [Alli-Balogun 2016]; physiological function (isoform PI4KIIbeta synthesizes a pool of 1-phosphatidyl-1D-myo-inositol 4-phosphate that maintains membrane type I matrix metalloproteinase traffic in the degradative pathway and suppresses the formation of invadopodia) [Alli-Balogun 2016]
Expression in Homo sapiens: inactivation of isozyme PI4KIIalpha by expression of siRNAs in HeLa cells [Banerji 2010]
Localisation in Homo sapiens: membrane [Walker 1988, Vogel 1986, Graziani 1992, Wetzker 1991, Jovic 2012, Graham 2011]; membrane (bound to) [Jenkins 1991]; cytosol (enzyme form cPIK-I and cPIK-II) [Kanoh 1990]; membrane (enzyme form mPIK-I and mPIK-II) [Kanoh 1990]; cytoplasm (neuronal cells) [Heilmeyer 2003]; membrane (PI4K230 is distributed evenly on membranes that are ultra structurally cisterns of the rough endoplasmic reticulum, outer membranes of mitochondria, multivesicular bodies and are in close vicinity of synaptic contacts) [Heilmeyer 2003]; nucleolus (enzyme PI4K230) [Heilmeyer 2003]; nucleus (enzyme form PI4K92) [Heilmeyer 2003]; endoplasmic reticulum (highly active pool of type II phosphatidylinositol 4-kinase is localized in a p97/valosin-containing-protein-rich fraction of the endoplasmic reticulum) [Waugh 2003a]; cytosol (PI4KIIbeta is primarily cytosolic and it associates peripherally with plasma membranes, endoplasmic reticulum and the Golgi apparatus) [Wei 2002]; Golgi apparatus (PI4KIIalpha is primarily Golgi-associated. Platelet-derived growth factor promotes PI4KIIbeta recruitment to membrane ruffles) [Wei 2002]; endosome (endosome) [Balla 2002]; microsome [Balla 2002]; nucleus [Souza 2004, Szivak 2006]; plasma membrane [Balla 2005, Altan-Bonnet 2012]; cytosol [Pizarro-Cerda 2007]; nucleolus [Kakuk 2006]; Golgi apparatus [Szivak 2006, Toth 2006, Waugh 2006, Minogue 2006, Banerji 2010, Altan-Bonnet 2012, Sengupta 2019, Chalupska 2017, Chalupska 2019]; membrane (type II PI 4-kinase enzymes) [Delang 2012]; plasma membrane (type II PI 4-kinase enzymes) [Delang 2012]; cytosol (isozyme PI4KIIbeta) [Waugh 2012]; endoplasmic reticulum (isozyme PI4KIIIalpha) [Waugh 2012]; Golgi apparatus (isozyme PI4KIIIbeta is recruited to and principally localizes to the Golgi complex through GTP-bound Arf1 binding) [Waugh 2012]; vesicle (intracellular, isozyme PI4KIIbeta) [Waugh 2012]; endosome [Moessinger 2012, Banerji 2010, Altan-Bonnet 2012, Sengupta 2019]; cytosol (isozyme PI4KIIbeta is distributed almost evenly between membranes and cytosol) [Jung 2011]; membrane (isozyme PI4KIIbeta is distributed almost evenly between membranes and cytosol) [Jung 2011]; whereas the palmitoylated membrane-bound pool is catalytically active, the cytosolic kinase is inactive [Jung 2011]; cytoplasm [Berger 2011]; endoplasmic reticulum [Berger 2011, Altan-Bonnet 2012, Graham 2011, Harak 2014]; phosphatidylinositol 4-phosphate localization has a distinct pattern in cells infected with hepatitis C virus (extensive cytoplasmic distribution) compared to uninfected cells [Berger 2011]
Localisation in Homo sapiens: Golgi membrane [Banerji 2010]; endosome (isoozyme PI4KIIalpha) [Jovic 2012]; Golgi membrane (isozyme PI4KIIIbeta) [Jovic 2012, Bianco 2012]; plasma membrane (isozyme PI4KIIIalpha) [Bianco 2012]; mitochondrial outer membrane [Altan-Bonnet 2012]; Rac regulates PI4KIIbeta membrane recruitment [Altan-Bonnet 2012]; trans-Golgi network [Altan-Bonnet 2012, Daboussi 2017]; Golgi apparatus (principal PI4Ks of the Golgi apparatus are PI4KIIalpha and PI4KIIIbeta) [Graham 2011]; nucleus (PI4KIIIbeta shuttles through the nucleus) [Graham 2011]
Source tissue in Homo sapiens: A-431 cell [Walker 1988, Vogel 1986, Waugh 2003a]; erythrocyte [Graziani 1992, Buckley 1977, Jenkins 1991, Wetzker 1991]; platelet [Suga 1987, Kanoh 1990]; neuron [Heilmeyer 2003]; ovarian cancer cell [Prajda 1995]; OVCAR-5 cell [Prajda 1995]; A-431 cell (existence of differentially active pooly of PI4KIIalpha in unstimulated A431 cells) [Waugh 2003b]; JURKAT cell [Srivastava 2005, Sinha 2013]; placenta [Souza 2004]; HeLa cell [Pizarro-Cerda 2007, Kakuk 2006, Banerji 2010, Alli-Balogun 2016, Daboussi 2017]; HCN-1A cell [Kakuk 2006]; HCN-2 cell [Kakuk 2006]; HS-68 cell [Szivak 2006]; skin fibroblast [Szivak 2006]; fibrosarcoma cell [Waugh 2006, Minogue 2006, Waugh 2012]; HT-1080 cell [Waugh 2006, Minogue 2006]; B-lymphocyte [Delang 2012]; K-562 cell [Szentpetery 2011]; bladder transitional cell carcinoma cell [Waugh 2012]; breast cancer cell (non-specific infiltrating duct and infiltrating lobular carcinomas) [Waugh 2012]; carcinoma cell (isozyme PI4KIIalpha expression is upregulated in many human cancers but is especially highly expressed in malignant melanoma, fibrosarcoma, breast cancer (non-specific infiltrating duct and infiltrating lobular carcinomas) bladder transitional cell carcinoma and thyroid papillary carcinoma) [Waugh 2012]; liver (isozyme PI4KIIbeta is strongly expressed in the liver) [Waugh 2012]; melanoma cell [Waugh 2012]; papillary thyroid carcinoma cell [Waugh 2012]; HEK-293 cell [Yang 2012, Arita 2017]; Huh-7.5 cell [Berger 2011, Bianco 2012]; U2-OS cell (cell lines with inducible expression of the HCV polyprotein or individual viral proteins) [Berger 2011]; Huh-7.5.1 cell [Tai 2011]; Huh7-Lunet cell [Harak 2014]; HEK-293T cell [Ryder 2013]; SHSY-5Y cell [Ryder 2013]; rhabdomyosarcoma cell [Arita 2017]; fibroblast [Mohamed 2020]; HEK-293-AT1 cell [Sengupta 2019]; MCF-7 cell [Alli-Balogun 2016]
Post-translational modification in Homo sapiens: phosphoprotein (phosphoprotein, additionally phosphate is incorporated by incubation with ATP/Mg or ATP/Mn. Phosphorylation sites are mapped by MALDI-MS and LC-MS/MS at the following positions: S258, T263, S266, S277, S294, T423, S496, T504) [Suer 2001]; phosphoprotein (isozyme PI4KIIIbeta can be activated by protein kinase D phosphorylation) [Waugh 2012]; PI4KIIalpha undergoes multi-ubiquitination via ubiquitin ligase Itch [Moessinger 2012]; lipoprotein (PI4KIIbeta and PI4KIIalpha are palmitoylated) [Altan-Bonnet 2012]; phosphoprotein (14-3-3 proteins bind isoform PI4KB upon its phosphorylation by protein kinase D. 14-3-3 proteins protect isoform PI4KB from proteolytic degradation in vitro) [Chalupska 2017]; phosphoprotein (the enzyme is phosphorylated at S294 in order to interact with 14-3-3 protein) [Chalupska 2019]
Variants in Homo sapiens: PI4K230 DELTA1-1189 (deletion mutant with 97000 Da compared to wild-type enzyme of 230000 Da, the enzyme is stable but activity is not detectable) [Heilmeyer 2003]; PI4K230 DELTA1-1427 (deletion mutant with 68000 Da compared to wild-type enzyme of 230000 Da, the enzyme is stable but activity is not detectable) [Heilmeyer 2003]; PI4K230 DELTA1-1531 (deletion mutant with 56000 Da compared to wild-type enzyme of 230000 Da, the enzyme is stable but activity is not detectable) [Heilmeyer 2003]; PI4K230 DELTA1-872 (deletion mutant with 130000 Da compared to wild-type enzyme of 230000 Da, the enzyme is stable, 0.048 mM/mg*min compared to 0.058 mM/mg*min for the wild-type enzyme) [Heilmeyer 2003]; PI4KIIIalpha isozyme knockout in K-562 cells by siRNA [Szentpetery 2011]; D308A (enzymatically inactive isozyme PI4KIIalpha) [Moessinger 2012]; K1792L (site-direcetd mutagenesis, inactive isozyme PI4KA) [Berger 2011]; isozyme PI4KA depletion by siRNA expression in Huh-7.5 cells, transcomplementation, complementation with the siRNA-resistant PI4KA enhances infectious HCV production 110fold compared to the vector alone, overview. In cell lines expressing the HCV polyprotein, PI4KA siRNAs alter the localization of the HCV NS5A protein, while membranous webs are difficult to detect in HCV-infected cells pretreated with PI4KA siRNAs [Berger 2011]; D1899A (mutant of isozyme PI4KA) [Tai 2011]; Huh7.5.1 cells are transduced with a nontargeting lentiviral shRNA construct or shRNA constructs targeting PI4KA or PI4KB. Expression of shRNA-resistant wild-type PI4KA rescues HCV replication in OR6 cells silenced for endogenous PI4KA, while the kinase-dead PI4KA D1899A mutant cannot rescue viral replication in OR6 cells silenced for endogenous PI4KA [Tai 2011]; K165-K172 (when the entire membrane binding segment K165-K172 was mutated to alanines, the kinase is inactive) [Baumlova 2014]; N163A (the mutant shows about 10% of wild type activity) [Baumlova 2014]; N249A (the mutant shows slightly reduced wild type activity) [Baumlova 2014]; R275A (the mutant shows about 15% of wild type activity) [Baumlova 2014]; V339A (the mutant shows slightly reduced wild type activity) [Baumlova 2014]; R275W (the mutation is associated with inherited cutis laxa and leads to a large reduction in enzyme activity) [Mohamed 2020]
Subunits in Homo sapiens: monomer (1 * 55000, SDS-PAGE) [Walker 1988]; x * 56000, SDS-PAGE [Graziani 1992]; x * 59000, SDS-PAGE [Jenkins 1991]; x * 50000, SDS-PAGE [Wetzker 1991]; x * 45000, SDS-PAGE [Wetzker 1991]; two enzyme species a 45000 Da enzyme and a 50000 Da enzyme [Wetzker 1991]; domain organization of PI4Ks: PI4KIIalpha and PI4KIIbeta with a Pro-rich and acidic region, respectively, and two catalytic domains, one of which including a Cys-rich region, and PI4KIIIalpha Pro-rich domain, NS5A binding domain, lipid kinase unique domain, pleckstrin homology domain, and catalytic domain, and PI4KIIIbeta with LKU domain, Fq, hom2, and catalytic domain and two Pro-rich regions, overview [Altan-Bonnet 2012]; homodimer (2 * 65000, calculated from amino acid sequence) [Chalupska 2017]; homodimer (2 * 66000, analytical ultracentrifugation) [Chalupska 2017]; x * about 100000, isoform PI4KIIIbeta, SDS-PAGE [Daboussi 2017]
Molecular weight in Homo sapiens: the enzyme binds substantial amounts of Triton X-100 and is actually present in detergent-containing solutions as a complex with a molecular weight of 120000 Da. It seems likely that the active species of the enzyme is a single 55000 Da polypeptide chain bound to essentially one Triton X-100 micelle [Walker 1988]; 55000 Da (1 * 55000, SDS-PAGE) [Walker 1988]; 56000 Da (x * 56000, SDS-PAGE) [Graziani 1992]; 59000 Da (x * 59000, SDS-PAGE) [Jenkins 1991]; 45000 Da (x * 45000, SDS-PAGE) [Wetzker 1991]; 50000 Da (x * 50000, SDS-PAGE) [Wetzker 1991]; 76000 Da (mPIK-I, gel filtration) [Kanoh 1990]; 80000 Da (mPIK-III, gel filtration) [Kanoh 1990]; 550000 Da (cPIK-I and cPIK-II, gel filtration) [Kanoh 1990]; 92000 Da (SDS-PAGE) [Szivak 2006]; 100000 Da (SDS-PAGE) [Jeganathan 2007]; 55000 Da (isozymes PI4KIIalpha or PI4KIIbeta) [Waugh 2012]; 91000 Da (isozyme PI4KIIIbeta) [Waugh 2012]; 230000 Da (isozyme PI4KIIIalpha) [Waugh 2012]; 240000 Da (gel filtration) [Harak 2014]; 122000 Da (analytical ultracentrifugation) [Chalupska 2017]; 130000 Da (calculated from amino acid sequence) [Chalupska 2017]
pH optimum in Homo sapiens: 7.5 (cPIK-I and cPIK-II) [Kanoh 1990]; 8.5-9 (mPIK-I and mPIK-III) [Kanoh 1990]; 7.5 (assay at) [Szentpetery 2011, Bianco 2012]
pH range in Homo sapiens: 5.5-9 (pH 5.5: 60% of maximal activity for mPIK-I and 45% of maximal activity of mPIK-III, pH 8.5-9.0: pH-optimum for enzyme form mPIK-I and mPIK-III) [Kanoh 1990]; 6-9 (activity of cPIK-I and cPIK-III is almost undetectable at pH 6.0, pH 9.0: about 80% of maximal activity) [Kanoh 1990]
Temperature optimum in Homo sapiens: 22 °C (assay at room temperature) [Bianco 2012]
Stability in Homo sapiens: molecular chaperone Hsp90 is a binding partner of isozyme PI4KIIbeta. Geldanamycin, a specific Hsp90 inhibitor, disrupts the Hsp90-PI4KIIbeta interaction and destabilizes PI4KIIbeta, reducing its half-life by 40% and increasing its susceptibility to ubiquitylation and proteasomal degradation. Cytosolic PI4KIIbeta is much more sensitive to geldanamycin treatment than is the integrally membrane-associated species. Stimuli such as PDGF receptor activation that also induce recruitment of the kinase to membranes disrupt the Hsp90-PI4KIIbeta interaction to a similar extent as inhibitor treatment [Jung 2011]
Storage in Homo sapiens: -20°C, buffer containing 30% glycerol and 2 mM DTT, minimal loss of activity after 2 weeks [Walker 1988]; -20°C, 50% glycerol, stable for 4 weeks [Jenkins 1991]
Crystal structure in Homo sapiens: sitting drop vapor diffusion method, using 100 mM MES-imidazole pH 6.5, 10% (w/v) PEG 4000, 20% (v/v) glycerol, 20 mM 1,6-hexanediol, 20 mM 1-butanol, 20 mM 1,2-propanediol, 20 mM 2-propanol, 20 mM 1,4-butanediol, 20 mM 1,3-propanediol [Klima 2015]; phosphatidylinositol 4-kinase type IIalpha in complex with ATP, vapor diffusion method [Baumlova 2014]; in complex with inhibitors [Rutaganira 2016]; sitting drop vapor diffusion method [Mejdrova 2017]; isoform PI4KB in complex with 14-3-3 protein, sitting drop vapor diffusion method, using 0.1M MES pH6, 10% (w/v) PEG 8000, 20% (v/v) ethylene glycol [Chalupska 2017]
Cloning in Homo sapiens: isoform PI4K92 is expressed as His6 tagged protein in Sf9 cells reaching a level of approximately 5% of cellular proteins [Suer 2001]; expressed in COS-7 cells [Balla 2005, Szivak 2006]; expressed in Escherichia coli [Jeganathan 2007]; PI4KIIIalpha is one of the genes found in Chr22q11, region affected by chromosomal instability, no substantiation of the existence of a functionally relevant short form of PI4KIIIalpha, expression of a cDNA encoding isoform 1 yields a protein of about 97 kDa that shows no catalytic activity and fails to rescue hepatitis C virus replication. expression in COS-7 cells and HEK-293 cells [Szentpetery 2011]; expression of HA-tagged isozyme PI4KIIalpha in HEK-293 cells, co-expression of FLAG-tagged ubiquitin, PI4KIIalpha undergoes multi-ubiquitination [Moessinger 2012]; isozyme PI4KA, DNA and amino acid sequence determination and analysis, expression of GFP-tagged wild-type and mutant enzymes in HEK-293T cells and in U2OS cells [Berger 2011]; transient expression of GFP-PI4KIIalpha in CHO cells, the tagged enzyme is present in perinuclear vesicles in control and 25-hydroxycholesterol-treated cells, overview [Banerji 2010]; FLAG-tagged PI4KIIIbeta is stably expressed in HEK-293 cells [Jovic 2012]; recombinant expression of N-terminal myc-tagged PI4KB and 3xFLAG-tagged PI4KA in Huh7.5.1 cells [Tai 2011]; isolated catalytic domain of isozyme PI4KIIIalpha as His-tagged protein in Spodoptera frugiperda Sf9 cells via transfection by recombinant baculovirus [Bianco 2012]; expressed in Escherichia coli BL21 Star cells [Klima 2015, Baumlova 2014, Mejdrova 2017, Chalupska 2017]; expressed in Escherichia coli BL21 NiCo cells and COS-7 cells [Sengupta 2019]; expressed in Escherichia coli BL21 NiCo cells [Chalupska 2019]
Purification in Homo sapiens: enzyme type II [Graziani 1992]; mPIK-I and mPIK-III from membrane fraction and cPIK-I and cPIK-II from cytoslic fraction [Kanoh 1990]; type III kinase, isoform PI4K92 is expressed as His6 tagged protein in Sf9 cells [Suer 2001]; COS-7 cells transfected with the HA-tagged PI 4-kinase construct [Balla 2002]; recombinant His-tagged catalytic domain of isozyme PI4KIIIalpha from Sf9 cells by nickel affinity chromatography [Bianco 2012]; Ni-NTA resin column chromatography, and Superdex 200 gel filtration [Klima 2015]; affinity, anion exchange column chromatography, and gel filtration [Baumlova 2014]; FLAG M2 magnetic bead chromatography [Arita 2017]; Ni-NTA agarose column chromatography and Mono-Q column chromatography [Sengupta 2019]; nickel affinity column chromatography and Superdex S200 gel filtration [Mejdrova 2017]; Ni-NTA resin column chromatography, Mono Q column chromatography and Superdex S200 gel filtration [Chalupska 2017]; Ni-NTA agarose column chromatography [Daboussi 2017]; Ni-NTA resin column chromatography and Superdex S200 gel filtration [Chalupska 2019]
Application in Homo sapiens: drug development (type II phosphatidylinositol 4-kinases are promising targets for therapeutic intervention against viral infections, detailed overview) [Delang 2012]; pharmacology (type II phosphatidylinositol 4-kinases are promising targets for therapeutic intervention against viral infections, detailed overview) [Delang 2012]; medicine (PI4Ks are panviral host therapeutic targets) [Altan-Bonnet 2012]
Names used in Homo sapiens: PI4KIIalpha [Waugh 2003b, Waugh 2006, Waugh 2012, Moessinger 2012, Banerji 2010, Altan-Bonnet 2012, Ryder 2013]; type IIalpha phosphatidylinositol 4-kinase [Waugh 2003b]; type II phosphatidylinositol 4-kinase [Srivastava 2005, Wu 2004, Pizarro-Cerda 2007, Jung 2011, Alli-Balogun 2016]; type II PtdIns 4-kinase [Srivastava 2005]; PI-4 kinase [Souza 2004]; PI4KII [Wu 2004, Pizarro-Cerda 2007, Alli-Balogun 2016]; phosphatidylinositol 4-kinase type-III alpha [Balla 2005]; PI4K [Balla 2005, Banerji 2010, Jovic 2012, Altan-Bonnet 2012, Graham 2011]; PI4K230 [Kakuk 2006, Altan-Bonnet 2012]; type III alpha phosphatidylinositol 4-kinase [Kakuk 2006]; phosphatidylinositol 4-kinase [Szivak 2006, Delang 2012, Waugh 2012, Jovic 2012, Tai 2011, Altan-Bonnet 2012, Graham 2011, Mejdrova 2017, Daboussi 2017]; PI4K92 [Szivak 2006, Altan-Bonnet 2012]; phosphatidylinositol 4-kinase IIIbeta [Toth 2006, Delang 2012, Yang 2012, Sala 2016, Mejdrova 2017, Chalupska 2017, Chalupska 2019]; type III PI 4-kinase beta [Toth 2006]; phosphatidylinositol 4-kinase IIalpha [Waugh 2006, Minogue 2006, Moessinger 2012, Banerji 2010, Klima 2015]; phosphatidylinositol 4-kinase beta [Jeganathan 2007, Sinha 2013]; PI4KIIIbeta [Jeganathan 2007, Delang 2012, Bianco 2012, Altan-Bonnet 2012, Rutaganira 2016, Daboussi 2017]; PtdIns4KIIalpha [Minogue 2006]; type II PI 4-kinase enzyme [Delang 2012]; phosphatidyl-inositol 4-kinase type IIIalpha [Szentpetery 2011]; PI4KIIIalpha [Szentpetery 2011, Bianco 2012, Altan-Bonnet 2012, Harak 2014]; alpha type II PI 4-kinase [Waugh 2012]; beta type II PI 4-kinase [Waugh 2012]; PI4KIIbeta [Waugh 2012, Jung 2011, Altan-Bonnet 2012]; PI 4-kinase type IIalpha [Moessinger 2012]; phosphatidylinositol 4-kinase type IIbeta [Jung 2011]; phosphatidylinositol 4-kinase III alpha [Berger 2011, Harak 2014]; PI4KA [Berger 2011, Tai 2011, Harak 2014]; PtdIns 4-kinase [Banerji 2010, Altan-Bonnet 2012]; PI4KB [Tai 2011, Arita 2017, Chalupska 2017, Chalupska 2019]; type III phosphatidylinositol 4-kinase alpha [Bianco 2012]; phosphatidylinositol 4-kinase IIIbeta, [Altan-Bonnet 2012]; PI4K55 [Altan-Bonnet 2012]; phosphatidylinositol 4-kinase IIbeta [Klima 2015, Alli-Balogun 2016]; PI4K IIalpha [Klima 2015, Baumlova 2014]; PI4K IIbeta [Klima 2015]; PtdIns 4-kinase beta [Sinha 2013]; phosphatidylinositol 4-kinase type IIalpha [Baumlova 2014, Mohamed 2020]; phosphatidylinositol 4 kinase IIIbeta [Rutaganira 2016]; Pik4ca [Harak 2014]; phosphatidylinositol-4-kinase type IIalpha [Ryder 2013]
Names used in Homo sapiens: phosphatidylinositol-4-kinase III beta [Arita 2017]; PI 4-kinase [Sala 2016, Mohamed 2020]; PI4K IIIbeta [Sala 2016]; phosphatidylinositol 4-kinase type 2-alpha [Mohamed 2020]; PI4K2A [Mohamed 2020, Sengupta 2019]; phosphatidylinositol 4-kinase type II alpha [Sengupta 2019]; phosphatidylinositol 4-kinase IIIalpha [Mejdrova 2017]; PI4K2A (isoform) [Mejdrova 2017]; PI4KA (isoform) [Mejdrova 2017]; PI4KB (isoform) [Mejdrova 2017]

References:
[Walker 1988] Walker, D.H.; Dougherty, N.; Pike, L.J. Purification and characterization of a phosphatidylinositol kinase from A431 cells (1988), Biochemistry, 27, 6504-6511.
[Vogel 1986] Vogel, S.; Hoppe, J. Polyamines stimulate the phosphorylation of phosphatidylinositol in membranes from A431 cells (1986), Eur. J. Biochem., 154, 253-257.
[Graziani 1992] Graziani, A.; Ling, L.E.; Endemann, G.; Carpenter, C.L.; Cantley, L.C. Purification and characterization of human erythrocyte phosphatidylinositol 4-kinase. Phosphatidylinositol 4-kinase and phosphatidylinositol 3-monophosphate 4-kinase are distinct enzymes (1992), Biochem. J., 284, 39-45.
[Suga 1987] Suga, K.; Kambayashi, J.; Tsujinaka, T.; Sakon, M.; Mori, T. Properties of phosphatidylinositol kinase of human platelets (1987), Biochem. Int., 15, 769-777.
[Buckley 1977] Buckley, J.T. Properties of human erythrocyte phosphatidylinositol kinase and inhibition by adenosine, ADP and related compounds (1977), Biochim. Biophys. Acta, 498, 1-9.
[Jenkins 1991] Jenkins, G.H.; Subrahmanyam, G.; Anderson, R.A. Purification and reconstitution of phosphatidylinositol 4-kinase from human erythrocytes (1991), Biochim. Biophys. Acta, 1080, 11-18.
[Wetzker 1991] Wetzker, R.; Klinger, R.; Hsuan, J.; Fry, M.J.; Kauffmann-Zeh, A.; Müller, E.; Frunder, H.; Waterfield, M. Purification and characterization of phosphatidylinositol 4-kinase from human erythrocyte membranes (1991), Eur. J. Biochem., 200, 179-185.
[Kanoh 1990] Kanoh, H.; Banno, Y.; Hirata, M.; Nozawa, Y. Partial purification and characterization of phosphatidylinositol kinases from human platelets (1990), Biochim. Biophys. Acta, 1046, 120-126.
[Heilmeyer 2003] Heilmeyer, L.Jr.; Vereb, G.Jr.; Vereb, G.; Kakuk, A.; Szivak, I. Mammalian phosphatidylinositol 4-kinases (2003), IUBMB Life, 55, 59-65.
[Suer 2001] Suer, S.; Sickmann, A.; Meyer, H.E.; Herberg, F.W.; Heilmeyer, L.M., Jr. Human phosphatidylinositol 4-kinase isoform PI4K92. Expression of the recombinant enzyme and determination of multiple phosphorylation sites (2001), Eur. J. Biochem., 268, 2099-2106.
[Waugh 2003a] Waugh, M.G.; Minogue, S.; Anderson, J.S.; Balinger, A.; Blumenkrantz, D.; Calnan, D.P.; Cramer, R.; Hsuan, J.J. Localization of a highly active pool of type II phosphatidylinositol 4-kinase in a p97/valosin-containing-protein-rich fraction of the endoplasmic reticulum (2003), Biochem. J., 373, 57-63.
[Wei 2002] Wei, Y.J.; Sun, H.Q.; Yamamoto, M.; Wlodarski, P.; Kunii, K.; Martinez, M.; Barylko, B.; Albanesi, J.P.; Yin, H.L. Type II phosphatidylinositol 4-kinase beta is a cytosolic and peripheral membrane protein that is recruited to the plasma membrane and activated by Rac-GTP (2002), J. Biol. Chem., 277, 46586-46593.
[Balla 2002] Balla, A.; Tuymetova, G.; Barshishat, M.; Geiszt, M.; Balla, T. Characterization of type II phosphatidylinositol 4-kinase isoforms reveals association of the enzymes with endosomal vesicular compartments (2002), J. Biol. Chem., 277, 20041-20050.
[Prajda 1995] Prajda, N.; Singhal, R.L.; Yeh, Y.A.; Olah, E.; Look, K.Y.; Weber, G. Linkage of reduction in 1-phosphatidylinositol 4-kinase activity and inositol 1,4,5-trisphosphate concentration in human ovarian carcinoma cells treated with quercetin (1995), Life Sci., 56, 1587-1593.
[Waugh 2003b] Waugh, M.G.; Minogue, S.; Blumenkrantz, D.; Anderson, J.S.; Hsuan, J.J. Identification and characterization of differentially active pools of type IIalpha phosphatidylinositol 4-kinase activity in unstimulated A431 cells (2003), Biochem. J., 376, 497-503.
[Srivastava 2005] Srivastava, R.; Ratheesh, A.; Gude, R.K.; Rao, K.V.K.; Panda, D.; Subrahmanyam, G. Resveratrol inhibits type II phosphatidylinositol 4-kinase: A key component in pathways of phosphoinositide turn over (2005), Biochem. Pharmacol., 70, 1048-1055.
[Souza 2004] Souza, M.S.; Magnarelli de Potas, G.; Pechen de D'Angelo, A.M. Organophosphorous and organochlorine pesticides affect human placental phosphoinositides metabolism and PI-4 kinase activity (2004), J. Biochem. Mol. Toxicol., 18, 30-36.
[Wu 2004] Wu, B.; Kitagawa, K.; Zhang, N.Y.; Liu, B.; Inagaki, C. Pathophysiological concentrations of amyloid beta proteins directly inhibit rat brain and recombinant human type II phosphatidylinositol 4-kinase activity (2004), J. Neurochem., 91, 1164-1170.
[Balla 2005] Balla, A.; Tuymetova, G.; Tsiomenko, A.; Varnai, P.; Balla, T. A plasma membrane pool of phosphatidylinositol 4-phosphate is generated by phosphatidylinositol 4-kinase type-III alpha: studies with the PH domains of the oxysterol binding protein and FAPP1 (2005), Mol. Biol. Cell, 16, 1282-1295.
[Pizarro-Cerda 2007] Pizarro-Cerda, J.; Payrastre, B.; Wang, Y.J.; Veiga, E.; Yin, H.L.; Cossart, P. Type II phosphatidylinositol 4-kinases promote Listeria monocytogenes entry into target cells (2007), Cell. Microbiol., 9, 2381-2390.
[Kakuk 2006] Kakuk, A.; Friedlaender, E.; Vereb, G.; Kasa, A.; Balla, A.; Balla, T.; Heilmeyer, L.M.; Gergely, P.; Vereb, G. Nucleolar localization of phosphatidylinositol 4-kinase PI4K230 in various mammalian cells (2006), Cytometry A, 69, 1174-1183.
[Szivak 2006] Szivak, I.; Lamb, N.; Heilmeyer, L.M. Subcellular localization and structural function of endogenous phosphorylated phosphatidylinositol 4-kinase (PI4K92) (2006), J. Biol. Chem., 281, 16740-16749.
[Toth 2006] Toth, B.; Balla, A.; Ma, H.; Knight, Z.A.; Shokat, K.M.; Balla, T. Phosphatidylinositol 4-kinase IIIbeta regulates the transport of ceramide between the endoplasmic reticulum and Golgi (2006), J. Biol. Chem., 281, 36369-36377.
[Waugh 2006] Waugh, M.G.; Minogue, S.; Chotai, D.; Berditchevski, F.; Hsuan, J.J. Lipid and peptide control of phosphatidylinositol 4-kinase IIalpha activity on Golgi-endosomal rafts (2006), J. Biol. Chem., 281, 3757-3763.
[Jeganathan 2007] Jeganathan, S.; Lee, J.M. Binding of elongation factor eEF1A2 to phosphatidylinositol 4-kinase beta stimulates lipid kinase activity and phosphatidylinositol 4-phosphate generation (2007), J. Biol. Chem., 282, 372-380.
[Minogue 2006] Minogue, S.; Waugh, M.G.; De Matteis, M.A.; Stephens, D.J.; Berditchevski, F.; Hsuan, J.J. Phosphatidylinositol 4-kinase is required for endosomal trafficking and degradation of the EGF receptor (2006), J. Cell Sci., 119, 571-580.
[Delang 2012] Delang, L.; Paeshuyse, J.; Neyts, J. The role of phosphatidylinositol 4-kinases and phosphatidylinositol 4-phosphate during viral replication (2012), Biochem. Pharmacol., 84, 1400-1408.
[Szentpetery 2011] Szentpetery, Z.; Szakacs, G.; Bojjireddy, N.; Tai, A.W.; Balla, T. Genetic and functional studies of phosphatidyl-inositol 4-kinase type IIIalpha (2011), Biochim. Biophys. Acta, 1811, 476-483.
[Waugh 2012] Waugh, M.G. Phosphatidylinositol 4-kinases, phosphatidylinositol 4-phosphate and cancer (2012), Cancer Lett., 325, 125-131.
[Moessinger 2012] Moessinger, J.; Wieffer, M.; Krause, E.; Freund, C.; Gerth, F.; Krauss, M.; Haucke, V. Phosphatidylinositol 4-kinase IIalpha function at endosomes is regulated by the ubiquitin ligase Itch (2012), EMBO Rep., 13, 1087-1094.
[Jung 2011] Jung, G.; Barylko, B.; Lu, D.; Shu, H.; Yin, H.; Albanesi, J.P. Stabilization of phosphatidylinositol 4-kinase type IIbeta by interaction with Hsp90 (2011), J. Biol. Chem., 286, 12775-12784.
[Yang 2012] Yang, N.; Ma, P.; Lang, J.; Zhang, Y.; Deng, J.; Ju, X.; Zhang, G.; Jiang, C. Phosphatidylinositol 4-kinase IIIbeta is required for severe acute respiratory syndrome coronavirus spike-mediated cell entry (2012), J. Biol. Chem., 287, 8457-8467.
[Berger 2011] Berger, K.L.; Kelly, S.M.; Jordan, T.X.; Tartell, M.A.; Randall, G. Hepatitis C virus stimulates the phosphatidylinositol 4-kinase III alpha-dependent phosphatidylinositol 4-phosphate production that is essential for its replication (2011), J. Virol., 85, 8870-8883.
[Banerji 2010] Banerji, S.; Ngo, M.; Lane, C.F.; Robinson, C.A.; Minogue, S.; Ridgway, N.D. Oxysterol binding protein-dependent activation of sphingomyelin synthesis in the Golgi apparatus requires phosphatidylinositol 4-kinase IIalpha (2010), Mol. Biol. Cell, 21, 4141-4150.
[Jovic 2012] Jovic, M.; Kean, M.J.; Szentpetery, Z.; Polevoy, G.; Gingras, A.C.; Brill, J.A.; Balla, T. Two phosphatidylinositol 4-kinases control lysosomal delivery of the Gaucher disease enzyme, beta-glucocerebrosidase (2012), Mol. Biol. Cell, 23, 1533-1545.
[Tai 2011] Tai, A.W.; Salloum, S. The role of the phosphatidylinositol 4-kinase PI4KA in hepatitis C virus-induced host membrane rearrangement (2011), PLoS ONE, 6, e26300.
[Bianco 2012] Bianco, A.; Reghellin, V.; Donnici, L.; Fenu, S.; Alvarez, R.; Baruffa, C.; Peri, F.; Pagani, M.; Abrignani, S.; Neddermann, P.; De Francesco, R. Metabolism of phosphatidylinositol 4-kinase IIIalpha-dependent PI4P is subverted by HCV and is targeted by a 4-anilino quinazoline with antiviral activity (2012), PLoS Pathog., 8, e1002576.
[Altan-Bonnet 2012] Altan-Bonnet, N.; Balla, T. Phosphatidylinositol 4-kinases: hostages harnessed to build panviral replication platforms (2012), Trends Biochem. Sci., 37, 293-302.
[Graham 2011] Graham, T.R.; Burd, C.G. Coordination of Golgi functions by phosphatidylinositol 4-kinases (2011), Trends Cell Biol., 21, 113-121.
[Klima 2015] Klima, M.; Baumlova, A.; Chalupska, D.; Hrebabecky, H.; Dejmek, M.; Nencka, R.; Boura, E. The high-resolution crystal structure of phosphatidylinositol 4-kinase IIbeta and the crystal structure of phosphatidylinositol 4-kinase IIalpha containing a nucleoside analogue provide a structural basis for isoform-specific inhibitor design (2015), Acta Crystallogr. Sect. D, 71, 1555-1563.
[Sinha 2013] Sinha, R.K.; Bojjireddy, N.; Kulkarni, D.; Ratheesh, A.; Chiplunkar, S.V.; Gude, R.; Subrahmanyam, G. Type II phosphatidylinositol 4-kinase beta is an integral signaling component of early T cell activation mechanisms (2013), Biochimie, 95, 1560-1566.
[Baumlova 2014] Baumlova, A.; Chalupska, D.; Rozycki, B.; Jovic, M.; Wisniewski, E.; Klima, M.; Dubankova, A.; Kloer, D.P.; Nencka, R.; Balla, T.; Boura, E. The crystal structure of the phosphatidylinositol 4-kinase IIalpha (2014), EMBO Rep., 15, 1085-1092.
[Rutaganira 2016] Rutaganira, F.U.; Fowler, M.L.; McPhail, J.A.; Gelman, M.A.; Nguyen, K.; Xiong, A.; Dornan, G.L.; Tavshanjian, B.; Glenn, J.S.; Shokat, K.M.; Burke, J.E. Design and structural characterization of potent and selective inhibitors of phosphatidylinositol 4 kinase IIIbeta (2016), J. Med. Chem., 59, 1830-1839.
[Harak 2014] Harak, C.; Radujkovic, D.; Taveneau, C.; Reiss, S.; Klein, R.; Bressanelli, S.; Lohmann, V. Mapping of functional domains of the lipid kinase phosphatidylinositol 4-kinase type III alpha involved in enzymatic activity and hepatitis C virus replication (2014), J. Virol., 88, 9909-9926.
[Ryder 2013] Ryder, P.V.; Vistein, R.; Gokhale, A.; Seaman, M.N.; Puthenveedu, M.A.; Faundez, V. The WASH complex, an endosomal Arp2/3 activator, interacts with the Hermansky-Pudlak syndrome complex BLOC-1 and its cargo phosphatidylinositol-4-kinase type IIalpha (2013), Mol. Biol. Cell, 24, 2269-2284.
[Arita 2017] Arita, M.; Dobrikov, G.; Puerstinger, G.; Galabov, A.S. Allosteric Regulation of Phosphatidylinositol 4-Kinase III Beta by an Antipicornavirus Compound MDL-860 (2017), ACS Infect. Dis., 3, 585-594 .
[Sala 2016] Sala, M.; Koegler, M.; Plackova, P.; Mejdrova, I.; Hrebabecky, H.; Prochazkova, E.; Strunin, D.; Lee, G.; Birkus, G.; Weber, J.; Mertlikova-Kaiserova, H.; Nencka, R. Purine analogs as phosphatidylinositol 4-kinase IIIbeta inhibitors (2016), Bioorg. Med. Chem. Lett., 26, 2706-2712 .
[Mohamed 2020] Mohamed, M.; Gardeitchik, T.; Balasubramaniam, S.; Guerrero-Castillo, S.; Dalloyaux, D.; van Kraaij, S.; Venselaar, H.; Hoischen, A.; Urban, Z.; Brandt, U.; Al-Shawi, R.; Simons, J.P.; Frison, M.; Ngu, L.H.; Callewaert, B.; Spelbrink, H.; Kallemeijn, W.W.; Aerts, J.M.F.G.; Waugh, M.G.; Morava, E.; We, W.e.v. Novel defect in phosphatidylinositol 4-kinase type 2-alpha (PI4K2A) at the membrane-enzyme interface is associated with metabolic cutis laxa (2020), J. Inherit. Metab. Dis., 43, 1382-1391 .
[Sengupta 2019] Sengupta, N.; Jovic, M.; Barnaeva, E.; Kim, D.W.; Hu, X.; Southall, N.; Dejmek, M.; Mejdrova, I.; Nencka, R.; Baumlova, A.; Chalupska, D.; Boura, E.; Ferrer, M.; Marugan, J.; Balla, T. A large scale high-throughput screen identifies chemical inhibitors of phosphatidylinositol 4-kinase type II alpha (2019), J. Lipid Res., 60, 683-693 .
[Mejdrova 2017] Mejdrova, I.; Chalupska, D.; Plackova, P.; Mueller, C.; Sala, M.; Klima, M.; Baumlova, A.; Hrebabecky, H.; Prochazkova, E.; Dejmek, M.; Strunin, D.; Weber, J.; Lee, G.; Matousova, M.; Mertlikova-Kaiserova, H.; Ziebuhr, J.; Birkus, G.; Boura, E.; Nencka, R. Rational design of novel highly potent and selective phosphatidylinositol 4-kinase IIIbeta (PI4KB) inhibitors as broad-spectrum antiviral agents and tools for chemical biology (2017), J. Med. Chem., 60, 100-118 .
[Chalupska 2017] Chalupska, D.; Eisenreichova, A.; Rozycki, B.; Rezabkova, L.; Humpolickova, J.; Klima, M.; Boura, E. Structural analysis of phosphatidylinositol 4-kinase IIIbeta (PI4KB) - 14-3-3 protein complex reveals internal flexibility and explains 14-3-3 mediated protection from degradation in vitro (2017), J. Struct. Biol., 200, 36-44 .
[Alli-Balogun 2016] Alli-Balogun, G.O.; Gewinner, C.A.; Jacobs, R.; Kriston-Vizi, J.; Waugh, M.G.; Minogue, S. Phosphatidylinositol 4-kinase IIbeta negatively regulates invadopodia formation and suppresses an invasive cellular phenotype (2016), Mol. Biol. Cell, 27, 4033-4042 .
[Daboussi 2017] Daboussi, L.; Costaguta, G.; Ghukasyan, R.; Payne, G.S. Conserved role for Gga proteins in phosphatidylinositol 4-kinase localization to the trans-Golgi network (2017), Proc. Natl. Acad. Sci. USA, 114, 3433-3438 .
[Chalupska 2019] Chalupska, D.; Rozycki, B.; Humpolickova, J.; Faltova, L.; Klima, M.; Boura, E. Phosphatidylinositol 4-kinase IIIbeta (PI4KB) forms highly flexible heterocomplexes that include ACBD3, 14-3-3, and Rab11 proteins (2019), Sci. Rep., 9, 567 .